ECM30 (SGD:S000004428)
Organism: Saccharomyces cerevisiae S288C
Type: Gene Ontology causal activity model

Annotated activities:
- ECM30 has no recorded biological process [no data found: GO_REF:0000015]
- ECM30 has no recorded molecular function [no data found: GO_REF:0000015]
Other statements:
- ECM30 (located in cytoplasm) [high throughput direct assay: PMID 14562095]